Organism: Homo sapiens

Regulation collected from pathway and interaction resources:
HIF1A (Hypoxia-inducible factor 1-alpha) induces transcription of [this gene product] [TransmiR; PMID 24767210]

Target: hsa-miR-218-2-3p
Identifier: MIMAT0004566